Nitroxoline (INN)
KEGG drug D07245
Also called: Nitroxoline (TN)

Properties:
  Formula: C9H6N2O3
  Exact mass: 190.0378
  Mol weight: 190.16

Efficacy:
  Antibacterial, Antiseptic (urinary tract)

Interactions:
  DDI search

Classification:
  Anatomical Therapeutic Chemical (ATC) classification > J ANTIINFECTIVES FOR SYSTEMIC USE > J01 ANTIBACTERIALS FOR SYSTEMIC USE > J01X OTHER ANTIBACTERIALS > J01XX Other antibacterials > J01XX07 Nitroxoline

Comment:
  ATC code: J01XX07

Cross-references:
  CAS: 4008-48-4
  PubChem: 51091583
  ChEBI: 67121
  PDB-CCD: HNQ[PDBj]
  LigandBox: D07245
  J-GLOBAL: J3.716H
